Regulated entity: HLA-DRB5
Type: protein
Organism: Homo sapiens
Identifier: Q30154
Protein name: HLA class II histocompatibility antigen, DR beta 5 chain

Curated causal relations that act on it:
1. CIITA (MHC class II transactivator) increases the expression of HLA-DRB5 by transcriptional regulation (indirect).
  Evidence (PMID 10886240; Homo sapiens, helper T-lymphocyte): These results indicate that impaired up-regulation of HLA-DR in response to IFN-gamma results from insufficient induction of CIITA, but not from the signal from IFN-gamma receptor to the nucleus. The abnormal regulation of HLA-DR expression caused by impaired induction of CIITA may affect CD4+ T cell development in thymoma.
2. RFX complex (complex: RFXAP, RFXANK, RFX5) increases the expression of HLA-DRB5 by transcriptional regulation (indirect).
  Evidence (PMID 11258423; in vitro): The RFX complex is comprised of three proteins – RFX5, RFXB, and RFXAP – all of which are required for expression of MHCII genes In our current studies, we have utilized electrophoretic mobility shift assays to characterize the DNA binding of the RFX5(1–330)2•RFXAP•RFXB complex to the proximal regulatory region from the HLA-DRα gene to gain insight into the DNA binding properties of the RFX complex